Organism: Arabidopsis thaliana
Source: PlantGSEA

Genes (55):
AGP13 AT1G20030 AT1G23140 AT1G31950 AT1G36940 AT1G56300 AT1G78780 AT1G78990 AT2G16980 AT2G31790 AT2G41480 AT3G06070 AT3G06390 AT3G26050 AT3G29760 AT3G51660 AT3G59430 AT3G61930 AT4G05070 AT4G14060 AT4G14090 AT4G14330 AT5G06800 AT5G14650 AT5G23830
AT5G42250 AT5G55720 AT5G61590 AT5MAT bZIP CCR2 CORI3 CYP71B26 CYP82C4 DIC3 GolS4 GPT2 HRS1 LOX1 LTP4 LZF1 MIF1 MLP329 MYB10 NAS2 NRT1.7 NRT2.3 OFP16 PP2-A8 PUP1
RAV1 RCI2B SAUR63 STR18 XTH15

Up-regulated genotype (elf3) x temperature of 23 interaction (p<0.01, uncorrected) (Table S4 PubmedID:19187043)

Gene set: STRASSER_ELF3X23-TEMPERATURE_UP
Plants regulate their time to flowering by gathering information from the environment. Photoperiod and temperature are among the most important environmental variables. Sub-optimal, but not near-freezing, temperatures regulate flowering through the thermosensory pathway, which overlaps with the autonomous pathway. Here we show that ambient temperature regulates flowering by two genetically distinguishable pathways, one requiring TFL1 and another requiring ELF3. The delay in flowering time observed at lower temperatures was partially suppressed in single elf3 and tfl1 mutants, whereas double elf3 tfl1 mutants were insensitive to temperature. tfl1 mutations abolished the temperature response in cryptochrome mutants that are deficient in photoperiod perception, but not in phyB mutants, which have a constitutive photoperiodic response. In contrast to tfl1, elf3 mutations were able to suppress the temperature response in phyB mutants, but not in cryptochrome mutants. Gene expression profiles revealed that the tfl1 and elf3 effects are due to the activation of different sets of genes, and identified CCA1 and SOC1/AGL20 as being important cross-talk points. Finally, genome-wide gene expression analysis strongly suggests a general and complementary role for ELF3 and TFL1 in temperature signalling
Authors: Liming Lai and Xijin Ge
Collection: Literature
